A KEGG ortholog group

Functional classification
* KEGG Orthology (KO) > Brite Hierarchies > Protein families: metabolism > Cytochrome P450
* Cytochrome P450 > Cytochrome P450, animal type > CYP12 family

The ortholog described above: cytochrome P450 family 12
KEGG ortholog K15004
Symbol: CYP12
EC: 1.14.-.-

Genes in model organisms
* Drosophila melanogaster (fruit fly): Cyp12a5, Cyp12e1, Cyp12b2, Cyp12d1-p, Cyp12d1-d, Cyp12c1, Cyp12a4

References
* Bogwitz MR et al. Cyp12a4 confers lufenuron resistance in a natural population of Drosophila melanogaster. Proc Natl Acad Sci U S A 102:12807-12 (2005) PMID:16120680 [CYP12A4]
* Festucci-Buselli RA et al. Expression of Cyp6g1 and Cyp12d1 in DDT resistant and susceptible strains of Drosophila melanogaster. Insect Mol Biol 14:69-77 (2005) PMID:15663776 [CYP12A5 CYP12D1]
